Reaction: CO2 (MNXM13) + Hexadecenoyl-ACP (MNXM162372) + 3 NADP(+) (MNXM5) + ACP (MNXM740696) + 3 H2O (WATER) = myristoyl-[acyl-carrier protein] (MNXM728548) + Malonyl-acyl-carrierprotein- (MNXM731940) + O2 (MNXM735438) + 3 NADPH (MNXM738702)
Not balanced or not checked.

The same reaction in each source database:
- ModelSEED: 3 NADPH + O2 + 2 H+ + Myristoyl-ACP + Malonyl-acyl-carrierprotein- = 3 H2O + 3 NADP + CO2 + ACP + Hexadecenoyl-ACP

Names: fatty-acyl-ACP synthase (n-C16:1ACP), mitochondrial; FAS161ACPm; fatty-acyl-ACP synthase (n-C16:1ACP)

Source identifiers: ModelSEED rxn09430
MetaNetX MNXR136020
